# FMN regulon

Organism: Shewanella loihica PV-4
Source: RegPrecise 3
Regulator type: RNA regulatory element
Size: 1 genes in 1 operons
Method: comparative genomics reconstruction; positions are relative to the first gene's start codon

Regulated operons:
- ribB. Element: TACATTCTCAGGGCG... at -368 (score 89.2). Genes: ribB (Shew_0040): 3,4-dihydroxy-2-butanone 4-phosphate synthase.

Biological process: Riboflavin biosynthesis
Effector: Flavin mononucleotide
Regulator family: RF00050
Regulog: FMN - Shewanellaceae
